Valine, leucine and isoleucine degradation in Plasmodium falciparum 3D7
Subsystem of iAM_Pf480, a genome-scale metabolic model of Plasmodium falciparum 3D7. It holds 2 reactions and 2 genes.
The model file names no subsystems; reactions are grouped by the subsystem or pathway that their identifiers have in BiGG, VMH, KEGG or MetaCyc, so a group may be only a fragment of its pathway.

- 2-Methylprop-2-enoyl-CoA + H2O => (S)-3-Hydroxyisobutyryl-CoA in the cytosol. 3-hydroxyacyl-CoA dehydratase (3-hydroxyisobutyryl-CoA) (mitochondria) (EC 4.2.1.17), encoded by PF3D7_1017200 or PF3D7_1425200.
- Trans-2-Methylbut-2-enoyl-CoA + H2O => (S)-3-Hydroxy-2-methylbutyryl-CoA in the cytosol. 2 Methylprop 2 enoyl CoA  2 Methylbut 2 enoyl CoA (EC 4.2.1.17), encoded by PF3D7_1425200 or PF3D7_1017200.